2-deoxy-D-ribose 1-phosphate degradation in Streptococcus pyogenes serotype M18 (strain MGAS8232)

Class: Carbohydrate degradation

Sub-pathway: D-glyceraldehyde 3-phosphate and acetaldehyde from 2-deoxy-alpha-D-ribose 1-phosphate
Step 1 of 2: Phosphopentomutase, gene deoB (spyM18_0951), UniProt Q8P1C4, EC 5.4.2.7
  2-deoxy-alpha-D-ribose 1-phosphate = 2-deoxy-D-ribose 5-phosphate [RHEA:27658]
  alpha-D-ribose 1-phosphate = D-ribose 5-phosphate [RHEA:18793]
  Cofactors: Mn(2+)
  Location: Cytoplasm
  Function: Isomerase that catalyzes the conversion of deoxy-ribose 1-phosphate (dRib-1-P) and ribose 1-phosphate (Rib-1-P) to deoxy-ribose 5-phosphate (dRib-5-P) and ribose 5-phosphate (Rib-5-P), respectively.
  Evidence for the pathway: by sequence model
Step 2 of 2: Deoxyribose-phosphate aldolase, gene deoC (spyM18_1931), UniProt P63932, EC 4.1.2.4
  2-deoxy-D-ribose 5-phosphate = D-glyceraldehyde 3-phosphate + acetaldehyde [RHEA:12821]
  Location: Cytoplasm
  Evidence for the pathway: by sequence model
